L-2-aminoadipate-6-semialdehyde:NADP+ 6-oxidoreductase
KEGG reaction R03103

[Equation]
L-2-Aminoadipate 6-semialdehyde + NADP+ + H2O <=> L-2-Aminoadipate + NADPH + H+

[Compounds]
  H2O (C00001, H2O)
  NADPH (C00005, C21H30N7O17P3)
  NADP+ (C00006, C21H29N7O17P3)
  H+ (C00080, H)
  L-2-Aminoadipate (C00956, C6H11NO4)
  L-2-Aminoadipate 6-semialdehyde (C04076, C6H11NO3)

[Substrate-product pairs]
  NADPH / NADP+ (RC00001)
  L-2-Aminoadipate / L-2-Aminoadipate 6-semialdehyde (RC00080)

[Pathways]
  Lysine degradation (map00310)
  Metabolic pathways (map01100)
  Biosynthesis of secondary metabolites (map01110)
  Microbial metabolism in diverse environments (map01120)

[Modules]
  Lysine degradation, lysine => saccharopine => acetoacetyl-CoA (M00032)

[Enzymes]
  L-aminoadipate-semialdehyde dehydrogenase (EC 1.2.1.31)

[Orthologs]
  aldehyde dehydrogenase family 7 member A1 (ALDH7A1, K14085): human ALDH7A1; Arabidopsis ALDH7B4

[Comment]
  NAD+ (see R03102)
  two-step reaction (see R02317+R11232)

[Cross-references]
  RHEA: 12307
